peptidoglycan cross-bridge biosynthesis I (S. aureus) (MetaCyc pathway)

3 reactions in ModelSEED biochemistry, ordered through shared intermediates.

1. GlcNAc-(1->4)-MurNAc(oyl-L-Ala-gamma-D-iGln-L-Lys-D-Ala-D-Ala)-diphosphoundecaprenol + Charged-GLY-tRNAs <=> GlcNAc-(1->4)-MurNAc(oyl-L-Ala-gamma-D-iGln-L-Lys-(Gly)-D-Ala-D-Ala)-diphosphoundecaprenol + GLY-tRNAs
  femX (gene name), rxn21614; EC 2.3.2.16
2. GlcNAc-(1->4)-MurNAc(oyl-L-Ala-gamma-D-iGln-L-Lys-(Gly)-D-Ala-D-Ala)-diphosphoundecaprenol + 2 Charged-GLY-tRNAs <=> GlcNAc-(1->4)-MurNAc(oyl-L-Ala-gamma-D-iGln-L-Lys-(Gly)3-D-Ala-D-Ala)-diphosphoundecaprenol + 2 GLY-tRNAs
  femA (gene name), rxn21615; EC 2.3.2.17
3. GlcNAc-(1->4)-MurNAc(oyl-L-Ala-gamma-D-iGln-L-Lys-(Gly)3-D-Ala-D-Ala)-diphosphoundecaprenol + 2 Charged-GLY-tRNAs <=> GlcNAc-(1->4)-MurNAc(oyl-L-Ala-gamma-D-Glu-L-Lys-(Gly)5-D-Ala-D-Ala)-diphosphoundecaprenol + 2 GLY-tRNAs
  femB (gene name), rxn21616; EC 2.3.2.18

Classes: Peptidoglycan Cross-Bridge Biosynthesis; Peptidoglycan Biosynthesis; Cell Wall Biosynthesis; Cell Structure Biosynthesis

Contained in: peptidoglycan biosynthesis II (staphylococci)